NtdR regulon
Bacillus pumilus SAFR-032, RegPrecise 3

Biological process: Neotrehalosadiamine biosynthesis
Effector: 3,3'-neotrehalosadiamine
Regulator family: LacI
Regulator locus tag: BPUM_0279
Regulog: NtdR - Bacillales
Regulator type: Transcription factor
Regulation mode: activator
Size: 4 genes in 2 operons
Method: comparative genomics reconstruction; positions are relative to the first gene's start codon

Regulated operons:
Operon ntdA-ntdB-ntdC
  Site: CTGAAATCGATAACAT at -78 (score 5.6)
  ntdA (BPUM_0280): NTD biosynthesis operon protein NtdA
  ntdB (BPUM_0281): NTD biosynthesis operon putative hydrolase NtdB (EC 3.-.-.-)
  ntdC (BPUM_0282): NTD biosynthesis operon putative oxidoreductase NtdC (EC 1.-.-.-)
Operon ntdR
  Sites: ATGTCATCGATCTCAT at -366 (score 4.8); ATGTTATCGATTTCAG at -47 (score 5.6)
  ntdR (BPUM_0279): Transcriptional regulator of neotrehalosadiamine utilization, LacI family
